hprK to yvoF operon
Bacillus subtilis 168, SubtiWiki

Genes in order:
1. hprK (BSU_35000): HPr kinase/ phosphorylase
2. lgt (BSU_34990): prolipoprotein diacylglyceryl transferase
3. yvoD (BSU_34980): unknown
4. yvoE (BSU_34970): unknown
5. yvoF (BSU_34960): heptaprenylglycerol processing acetyltransferase

Sigma factor: sigA
